an alpha-Kdo-(2->4)-alpha-Kdo-(2->6)-(acyl)-lipid IVA (cpd39490) in ModelSEED biochemistry

formula C41H55N2O38P2R5, charge -6; SMILES *C(=O)O[C@H](*)CC(=O)N[C@H]1[C@H](OC[C@H]2O[C@H](OP(=O)([O-])[O-])[C@H](NC(=O)C[C@@H](*)O)[C@@H](OC(=O)C[C@@H](*)O)[C@@H]2O)O[C@H](CO[C@]2(C(=O)[O-])C[C@@H](O[C@]3(C(=O)[O-])C[C@@H](O)[C@@H](O)[C@@H]([C@H](O)CO)O3)[C@@H](O)[C@@H]([C@H](O)CO)O2)[C@@H](OP(=O)([O-])[O-])[C@@H]1OC(=O)C[C@@H](*)O

ChEBI 176430

Formed in:
- Long-Chain-Acyl-ACPs + an alpha-Kdo-(2->4)-alpha-Kdo-(2->6)-lipid IVA <=> ACP + an alpha-Kdo-(2->4)-alpha-Kdo-(2->6)-(acyl)-lipid IVA (rxn56706)
Consumed in:
- Long-Chain-Acyl-ACPs + an alpha-Kdo-(2->4)-alpha-Kdo-(2->6)-(acyl)-lipid IVA <=> ACP + an alpha-Kdo-(2->4)-alpha-Kdo-(2->6)-(acyl)2-lipid A (rxn56707)